Automatic matches of the figure's words to Homo sapiens gene names (unchecked): ALK, JAK2, SRC, JAK3, GSK3B, FOS, MTOR, BAD
Automatic matches of the figure's words to Mus musculus gene names (unchecked): Alk, Jak2, Src, Jak3, ras, Gsk3b, Fos, Mtor, Bad

Caption: Anaplastic lymphoma kinase signaling. The ectopic expression of ALK fusion proteins leads to the constitutive activation of the tyrosine kinase, and concomitant activation of multiple signaling pathways. ALK, via a direct binding of IRS1, Shc, and Src on specific tyrosine residues, is a strong activator of the Ras/Mek/Erk-1/2 extracellular signal-regulated kinase (Erk) pathway that provides key mitogenic signaling. Ras/Erk pathways, via multiple AP-1 transcription factors, up regulates the CD30 expression. Mitogen-induced extracellular kinase (MEK)/ERK signaling pathway results in phosphorylation of mTOR which in turn leads to the phosphorylation of several critical targets (p70S6K and S6rp, eukaryotic initiation factor 4E (eiF4E)–binding protein-1 (4E-BP1). Activation of mTOR is also achieved through the synergist activation of the phosphatidylinositol 3-kinase (PI3K) pathway as result of the activation of Akt1/2 molecules. In the case of PLC-γ, this protein is directly activated by ALK (Y664) and capable of triggering pro-mitogenic stimuli generating diacylglycerol and IP3, which leads to the activation of PKC, and mobilization of calcium stores from the endoplasmic reticulum as well. As for many other cells, activated Akt1/2 enhance ALCL cell survival by blocking the function of pro-apoptotic proteins, such as BAD and indirectly regulate key cell cycle regulators (BIM-1, p27, and cyclinD2) via FOXO3A. Negative regulation of p-GSK3β leads to the up-regulation of Mcl-1 and CDC25A which confers the advantage of growth and protection from apoptosis. Stat3 regulated molecules are essential and required for the maintenance of the ALK-mediated neoplastic phenotype of ALCL cells. ALK fusion proteins can directly phosphorylate STAT3, alternatively JAK2/3 can also synergize. Negative regulators of this pathway may impose their action by dephosphorylating ALK itself and/or receptor-associated kinases (Src and JAK). Notably, methylation of the promoter region of SHP1 has been reported in ALK+ ALCL cells, resulting in the down-regulation of its expression and thus an overall enhancement of STAT3 signaling. Activation of STAT3 is associated with a specific signature (∼1500 genes), which includes several transcription factors (i.e., CEBP/β), cell cycle (i.e., Cyclin D, c-myc etc.), survival/apoptosis molecules (Bcl-A2, Bcl-XL, Survivin, MCL-1) and cell adhesion, and mobility proteins.
Paper: ALK Signaling and Target Therapy in Anaplastic Large Cell Lymphoma. Fabrizio Tabbó, et al. Front Oncol. 2012;2:41. PMC3355932, F2
Pathway figure: Anaplastic lymphoma kinase signaling
